Organisms with evidence: not recorded in this copy
Source: MetaCyc

Reaction steps:
1. 2 1,2,3,4,6-pentagalloylglucose + oxygen => 2 tellimagrandin II + 2 H2O (EC 1.10.3.-)
   enzyme: pentagalloylglucose: O2 oxidoreductase, gene not recorded; inhibited by hydrogen peroxide, glutathione, N2, azide, 2-mercaptoethanol
2. 4 tellimagrandin II + oxygen => 2 cornusiin E + 2 H2O (EC 1.10.3.-)
   enzyme: tellimagrandin II: O2 oxidoreductase, gene not recorded (protein tellimagrandin II O2 oxidoreductase subunit); inhibited by hydrogen cyanide, N2, glutathione, 2-mercaptoethanol, hydroxylamine, deferoxamine mesylate, hydrogen peroxide, CTAB

Pathway name: cornusiin E biosynthesis

Identifier: PWY-5476
Pathway class: Ellagitannin Biosynthesis
Part of: superpathway of hydrolyzable tannin biosynthesis
Linked pathways: 1,2,3,4,6-pentagalloylglucose -> pentagalloylglucose biosynthesis
Expected taxonomic range: Magnoliopsida
Expected taxonomic range: Magnoliopsida
